Reaction catalysed:
- (2R)-2-phosphoglycerate + ATP = (2R)-2,3-bisphosphoglycerate + ADP + H(+)
Rhea reactions: (2R)-2-phosphoglycerate + ATP = (2R)-2,3-bisphosphoglycerate + ADP + H(+) (RHEA:42408)
Cofactors recorded on its proteins: a divalent metal cation (13)
Pathways recorded on its proteins:
- Thermoadapter biosynthesis; cyclic 2,3-diphosphoglycerate biosynthesis; cyclic 2,3-diphosphoglycerate from 2-phospho-D-glycerate (13)

Swiss-Prot proteins (13 in 13 organisms):
- Methanocaldococcus jannaschii (strain ATCC 43067 / DSM 2661 / JAL-1 / JCM 10045 / NBRC 100440) (Methanococcus jannaschii): pgk2 (Q58877)
- Methanococcus maripaludis (strain C5 / ATCC BAA-1333): pgk2 (A4FW93)
- Methanococcus maripaludis (strain C6 / ATCC BAA-1332): pgk2 (A9A9N2)
- Methanococcus maripaludis (strain C7 / ATCC BAA-1331): pgk2 (A6VH17)
- Methanococcus maripaludis (strain DSM 14266 / JCM 13030 / NBRC 101832 / S2 / LL): pgk2 (Q6LXC1)
- Methanococcus vannielii (strain ATCC 35089 / DSM 1224 / JCM 13029 / OCM 148 / SB): pgk2 (A6UQ76)
- Methanopyrus kandleri (strain AV19 / DSM 6324 / JCM 9639 / NBRC 100938): pgk2 (Q8TGY9)
- Methanothermobacter thermautotrophicus (strain ATCC 29096 / DSM 1053 / JCM 10044 / NBRC 100330 / Delta H) (Methanobacterium thermoautotrophicum): pgk2 (O27911)
- Methanothermus fervidus (strain ATCC 43054 / DSM 2088 / JCM 10308 / V24 S): pgk2 (Q49156)
- Pyrococcus abyssi (strain GE5 / Orsay): pgk2 (Q9V2C6)
- Pyrococcus furiosus (strain ATCC 43587 / DSM 3638 / JCM 8422 / Vc1): pgk2 (Q8U4K7)
- Pyrococcus horikoshii (strain ATCC 700860 / DSM 12428 / JCM 9974 / NBRC 100139 / OT-3): pgk2 (O57882)
- Thermococcus kodakarensis (strain ATCC BAA-918 / JCM 12380 / KOD1) (Pyrococcus kodakaraensis (strain KOD1)): pgk2 (Q5JDW9)

This is EC 2.7.2.16, 2-phosphoglycerate kinase.
Class: Transferases (EC 2.-.-.-) > Transferring phosphorus-containing groups (EC 2.7.-.-) > Phosphotransferases with a carboxy group as acceptor (EC 2.7.2.-)
Comments:
- The enzyme, found in a number of methanogenic archaeal genera, is involved in the biosynthesis of cyclic 2,3-bisphosphoglycerate, a thermoprotectant.
- Activity is stimulated by potassium ions.
